RHEA:15689: diaminobutyrate decarboxylase

Enzyme classification: EC 4.1.1.86, diaminobutyrate decarboxylase
Equation: L-2,4-diaminobutanoate + H(+) = propane-1,3-diamine + CO2
Left side:
- L-2,4-diaminobutanoate [L-2,4-diazaniumylbutyrate]: CHEBI:58761; formula C4H11N2O2, charge 1; SMILES [NH3+]CC[C@H]([NH3+])C(=O)[O-]
- H(+) [hydron]: CHEBI:15378; formula H, charge 1; SMILES [H+]
Right side:
- propane-1,3-diamine [trimethylenediaminium]: CHEBI:57484; formula C3H12N2, charge 2; SMILES [NH3+]CCC[NH3+]
- CO2 [carbon dioxide]: CHEBI:16526; formula CO2, charge 0; SMILES O=C=O
Reaction SMILES (left to right): [NH3+]CC[C@H]([NH3+])C(=O)[O-].[H+]>>[NH3+]CCC[NH3+].O=C=O
Status: approved, chemically balanced.
Gene Ontology function: GO:0033983 diaminobutyrate decarboxylase activity
Cross-references: MetaCyc 4.1.1.86-RXN; KEGG R07650

Enzymes curated in Swiss-Prot (3 proteins, 3 organisms):
- Acinetobacter baumannii: ddc, L-2,4-diaminobutyrate decarboxylase (Q43908)
- Haemophilus influenzae (strain ATCC 51907 / DSM 11121 / KW20 / Rd): ddc, L-2,4-diaminobutyrate decarboxylase (P71362)
- Rhizobium meliloti (strain 1021) (Ensifer meliloti) (Sinorhizobium meliloti): rhbB, L-2,4-diaminobutyrate decarboxylase (Q9Z3R1)

Literature: PMID:9260954, PMID:10823682, PMID:1512577
